Organism: Cupriavidus metallidurans (strain ATCC 43123 / DSM 2839 / NBRC 102507 / CH34) (Ralstonia metallidurans)

Sub-pathway: quinolinate from L-kynurenine
Step 3 of 3: 3-hydroxyanthranilate 3,4-dioxygenase, gene nbaC (Rmet_5193), UniProt Q1LCS4, EC 1.13.11.6
  3-hydroxyanthranilate + O2 = (2Z,4Z)-2-amino-3-carboxymuconate 6-semialdehyde [RHEA:17953]
  Cofactors: Fe(2+)
  Regulation: Inhibited by 4-chloro-3-hydroxyanthranilate. Mechanism of inactivation involves the oxidation of the catalytic active site Fe(2+) to the catalytically inactive Fe(3+) oxidation state, superoxide production, and formation of two disulfide bonds between Cys-125 and Cys-128, and Cys-162 and Cys-165. Enzyme can be reactivated under reducing conditions.
  Evidence for the pathway: by sequence model

Pathway: NAD(+) biosynthesis (cofactor biosynthesis) in Cupriavidus metallidurans (strain ATCC 43123 / DSM 2839 / NBRC 102507 / CH34) (Ralstonia metallidurans).
